A KEGG ortholog group

## Pathways
IL-17 signaling pathway (map04657)
TNF signaling pathway (map04668)
Coronavirus disease - COVID-19 (map05171)
Transcriptional misregulation in cancer (map05202)
Prostate cancer (map05215)
Rheumatoid arthritis (map05323)
Lipid and atherosclerosis (map05417)

## Diseases
Coronary artery disease (H01742)

## Functional classification
KEGG Orthology (KO) > Brite Hierarchies > Protein families: metabolism > Peptidases and inhibitors
Enzymes > 3. Hydrolases > 3.4  Acting on peptide bonds (peptidases) > 3.4.24  Metalloendopeptidases > 3.4.24.17  stromelysin 1
Peptidases and inhibitors > Metallo peptidases > Family M10

The ortholog described above: matrix metalloproteinase-3 (stromelysin 1, progelatinase)
KEGG ortholog K01394
Symbol: MMP3
EC: 3.4.24.17

## Genes in model organisms
Homo sapiens (human): MMP3
Mus musculus (house mouse): Mmp3
Rattus norvegicus (rat): Mmp3

## References
Saus J et al. The complete primary structure of human matrix metalloproteinase-3. Identity with stromelysin. J Biol Chem 263:6742-5 (1988) PMID:3360803
